4-hydroxybenzoic acid
organism not stated, Comparative Toxicogenomics Database, MeSH C038193

Interactions in context:
- TYR protein results in increased oxidation of 4-hydroxybenzoic acid (PMID 19944085)

Effects on cell and tissue processes:
- [triphenylphosphinesilver binds to 4-hydroxybenzoic acid] which results in decreased fatty acid oxidation (PMID 22552402)
- [[triphenylphosphinesilver binds to 4-hydroxybenzoic acid] which results in decreased fatty acid oxidation] which results in decreased oxidation of Linoleic Acid (PMID 22552402)
